EC 1.8.98.5: H2:CoB-CoM heterodisulfide,ferredoxin reductase

Reaction catalysed:
- coenzyme B + coenzyme M + 2 reduced [2Fe-2S]-[ferredoxin] + 2 H(+) = coenzyme M-coenzyme B heterodisulfide + 2 H2 + 2 oxidized [2Fe-2S]-[ferredoxin]
Comments:
- This enzyme complex is found in H2-oxidizing CO2-reducing methanogenic archaea such as Methanothermobacter thermautotrophicus.
- It consists of a cytoplasmic complex of HdrABC reductase and MvhAGD hydrogenase.
- Electron pairs donated by the hydrogenase are transferred via its Delta subunit to the HdrA subunit of the reductase, where they are bifurcated, reducing both ferredoxin and CoB-CoM heterodisulfide.
- The reductase can also form a similar complex with formate dehydrogenase, see EC 1.8.98.6, formate:CoB-CoM heterodisulfide,ferredoxin reductase. cf. EC 1.8.7.3, EC 1.8.98.4, and EC 1.8.98.1.
Class: Oxidoreductases (EC 1.-.-.-) > Acting on a sulfur group of donors (EC 1.8.-.-) > With other, known, acceptors (EC 1.8.98.-)
Rhea reactions: coenzyme B + coenzyme M + 2 reduced [2Fe-2S]-[ferredoxin] + 2 H(+) = coenzyme M-coenzyme B heterodisulfide + 2 H2 + 2 oxidized [2Fe-2S]-[ferredoxin] (RHEA:55748)
Cofactors recorded on its proteins: [4Fe-4S] cluster (7), FAD (3)
Pathways recorded on its proteins:
- Cofactor metabolism; coenzyme M-coenzyme B heterodisulfide reduction; coenzyme B and coenzyme M from coenzyme M-coenzyme B heterodisulfide (11)

Swiss-Prot proteins (11 in 3 organisms):
- Methanococcus maripaludis (strain DSM 14266 / JCM 13030 / NBRC 101832 / S2 / LL): hdrA (Q6LWL2), hdrB1 (Q6LY38), hdrB2 (Q6LYD8), hdrC1 (Q6LY39), hdrC2 (Q6LYD7)
- Methanothermobacter marburgensis (strain ATCC BAA-927 / DSM 2133 / JCM 14651 / NBRC 100331 / OCM 82 / Marburg) (Methanobacterium thermoautotrophicum): hdrA (Q50756), hdrB (Q50755), hdrC (Q50754)
- Methanothermobacter thermautotrophicus (strain ATCC 29096 / DSM 1053 / JCM 10044 / NBRC 100330 / Delta H) (Methanobacterium thermoautotrophicum): hdrA (O27434), hdrB (O27907), hdrC (O27906)
